Cell Shape Control (Virtual Cell model, repository virtualcell/vcdb)

cloned from 'Cell Shape Control' owned by user jmhaugh
Membrane-binding/modification model of signaling protein activation and analysis of its control by cell morphology. 
Haugh, J.M. 
Biophys J 92, L93-95, 2007.

Compartments: Unnamed compartment; cytosol; nucleus; plasma_membrane; nuclear_membrane

Species
- binding_site_plasma_membrane [plasma_membrane]: initial 10
- Sc_cytosol [cytosol]: initial 1
- pSc_cytosol [cytosol]: initial 0
- Sm_plasma_membrane [plasma_membrane]: initial 0
- pSm_plasma_membrane [plasma_membrane]: initial 0

Reactions
1. reaction0: binding_site_plasma_membrane [plasma_membrane] + Sc_cytosol [cytosol] <=> Sm_plasma_membrane [plasma_membrane]
   rate = (((Kf * binding_site_plasma_membrane) * Sc_cytosol) - (Kr * Sm_plasma_membrane))
   with Kf = 10 s-1.uM-1, Kr = 10 s-1
   in plasma_membrane
2. reaction1: pSc_cytosol [cytosol] + binding_site_plasma_membrane [plasma_membrane] <=> pSm_plasma_membrane [plasma_membrane]
   rate = (((Kf * pSc_cytosol) * binding_site_plasma_membrane) - (Kr * pSm_plasma_membrane))
   with Kf = 10 s-1.uM-1, Kr = 10 s-1
   in plasma_membrane
3. reaction2: Sm_plasma_membrane [plasma_membrane] <=> pSm_plasma_membrane [plasma_membrane]
   rate = ((Kf * Sm_plasma_membrane) - (Kr * pSm_plasma_membrane))
   with Kf = 2 s-1, Kr = 1 s-1
   in plasma_membrane
4. reaction3: pSc_cytosol [cytosol] <=> Sc_cytosol [cytosol]
   rate = ((Kf * pSc_cytosol) - (Kr * Sc_cytosol))
   with Kf = 1 s-1, Kr = 0 s-1
   in cytosol